Pathway figure: Reusability and composability in process description maps: RAS–RAF–MEK–ERK signalling
Paper: Reusability and composability in process description maps: RAS–RAF–MEK–ERK signalling. Alexander Mazein, et al. Brief Bioinform. 2021 Sep;22(5):bbab103. PMC8425390, F3
Text mining of the figure suggests these Homo sapiens genes: HRAS, BRAF, YWHAB, RAF1, SEA, MARK3

Caption: The inferred CellDesigner’s view of MEK–ERK activation events from the Reactome pathway database (https://reactome.org): (A) the ERK activation cascade from the RAF/MAP Kinase Cascade map (Pathway:R-HSA-5673001); (B) part from RAF-independent MAPK1/3 Activation map (Pathway:R-HSA110056).
